Possible Mechanisms for Dementia Related to Hearing LossMechanism 1: common pathology due to Alzheimer disease (AD) or vascular disease affects the cochlea and/or the ascending pathway (causing hearing loss) and MTL (causing dementia)
How Can Hearing Loss Cause Dementia?. Timothy D. Griffiths, et al. Neuron. 2020 Nov 11;108(3):401-412. PMC7664986, F2

Possible Mechanisms for Dementia Related to Hearing LossMechanism 1: common pathology due to Alzheimer disease (AD) or vascular disease affects the cochlea and/or the ascending pathway (causing hearing loss) and MTL (causing dementia). Mechanism 2: impoverished environment caused by hearing loss leads to altered brain structure in the auditory cortex and hippocampus and decreased cognitive reserve, and therefore decreased resilience to dementia. Mechanism 3: increased brain activity in the MTL and a wider network during speech-in-noise analysis competes for the resources within that network that are also needed for other aspects of higher cognition. We argue in the text that this may be a better model for cognitive deficits in elderly people due to hearing loss as opposed to dementia per se. Mechanism 4: interaction between altered activity related to pattern analysis in the MTL during difficult listening and the pathology of AD. The model is based on the same mechanism for increased activity as mechanism 3, but it differs in the incorporation of a specific interaction with the molecular bases of AD. This is based on an interaction between increased activity and synaptic changes associated with AD. We also consider a mechanism in the text due to decreased activity interacting with AD pathology (not shown here). AAC, auditory association cortex; CN, cochlea nucleus; IC, inferior colliculus; MGB, medial geniculate body; MTL, medial temporal lobe; PAC, primary auditory cortex.
